SEC16A: pathway-derived functional interactions
Reactome functional interaction network. Organism: Homo sapiens.

SEC16A is acted on by [expression control] CEBPB, EP300.
SEC16A is functionally linked, without direction, to [same complex, shared input] AREG, CD59, CNIH1, CNIH2, CNIH3, COL7A1, CTSC, CTSZ, F5, F8, FOLR1, GOSR2, GRIA1, LMAN1, MCFD2, SAR1B, SEC13, SEC22B, SEC23A, SEC23IP, SEC24A, SEC24B, SEC24C, SEC24D, SEC31A, SERPINA1, STX5, TFG, TGFA, TMED10, TMED2.
SEC16A is functionally linked, without direction, to [same complex] SEC16B.